iprodione
Homo sapiens, Comparative Toxicogenomics Database, MeSH C033148

Iprodione results in increased expression of mRNA:
- CYP1A1, DDIT3, FOS, GADD45A, GSTA2, HSPA5 (PMID 16696176)
- ANXA10, S100P (PMID 32194361)

Iprodione results in increased activity of protein:
- CYP19A1 (PMID 11884232)
- PPARG (PMID 20143881)

Iprodione results in increased expression of protein:
- CYP1A1, S100P (PMID 32194361)

Iprodione results in decreased expression of protein:
- CYP2C19, CYP7A1 (PMID 32194361)

Iprodione binds to protein:
- AR (PMID 19564212)

Interactions in context:
- iprodione binds to and results in increased activity of AHR protein (PMID 14636698)
- [Maneb co-treated with mancozeb co-treated with iprodione co-treated with enilconazole co-treated with Chlorpyrifos co-treated with Diazinon co-treated with Dimethoate] results in decreased expression of ALDH2 mRNA (PMID 34830855)
- [Maneb co-treated with mancozeb co-treated with iprodione co-treated with enilconazole co-treated with Chlorpyrifos co-treated with Diazinon co-treated with Dimethoate] results in decreased expression of and results in decreased activity of ALDH2 protein (PMID 34830855)
- [iprodione binds to and results in decreased activity of AR protein] inhibits the reaction [Metribolone binds to AR protein] (PMID 19564212)
- iprodione inhibits the reaction [[6-fluorotestosterone co-treated with Norgestrel] binds to and results in increased activity of AR protein] (PMID 33049310)
- iprodione inhibits the reaction [Dihydrotestosterone results in increased activity of AR protein] (PMID 19564212)
- [procymidone co-treated with iprodione co-treated with cyprodinil co-treated with fludioxonil co-treated with cyhalothrin co-treated with 4-hydroxy-2-nonenal] results in decreased expression of CDH1 protein (PMID 34503147)
- [procymidone co-treated with iprodione co-treated with cyprodinil co-treated with fludioxonil co-treated with cyhalothrin] results in decreased expression of CDH1 protein (PMID 34503147)
- [procymidone co-treated with iprodione co-treated with cyprodinil co-treated with fludioxonil co-treated with cyhalothrin] results in increased expression of CYP3A4 mRNA (PMID 25028461)
- iprodione binds to and results in increased activity of ESR1 protein (PMID 33049310)
- iprodione binds to and results in increased activity of ESR2 protein (PMID 33049310)
- [fludioxonil co-treated with cyprodinil co-treated with procymidone co-treated with iprodione co-treated with cyhalothrin] results in increased phosphorylation of H2AX protein (PMID 22389207)
- [Maneb co-treated with mancozeb co-treated with iprodione co-treated with enilconazole co-treated with Chlorpyrifos co-treated with Diazinon co-treated with Dimethoate] results in increased expression of H2AX protein (PMID 34830855)
- [procymidone co-treated with iprodione co-treated with cyprodinil co-treated with fludioxonil co-treated with cyhalothrin co-treated with 4-hydroxy-2-nonenal] results in increased expression of H2AX protein (PMID 34503147)
- [procymidone co-treated with iprodione co-treated with cyprodinil co-treated with fludioxonil co-treated with cyhalothrin] results in increased expression of H2AX protein (PMID 34503147)
- iprodione binds to and results in increased activity of NR1I2 protein (PMID 33049310)
- [procymidone co-treated with iprodione co-treated with cyprodinil co-treated with fludioxonil co-treated with cyhalothrin] results in increased activity of NR1I2 protein (PMID 25028461)
- iprodione binds to and results in increased activity of PPARG protein (PMID 33049310)
- iprodione binds to and results in increased activity of THRA protein (PMID 33049310)
- iprodione binds to and results in increased activity of THRB protein (PMID 33049310)
- [procymidone co-treated with iprodione co-treated with cyprodinil co-treated with fludioxonil co-treated with cyhalothrin] affects the expression of TP53BP1 protein (PMID 34503147)
- [procymidone co-treated with iprodione co-treated with cyprodinil co-treated with fludioxonil co-treated with cyhalothrin co-treated with 4-hydroxy-2-nonenal] affects the expression of TP53BP1 protein (PMID 34503147)

Effects on cell and tissue processes:
- [Maneb co-treated with mancozeb co-treated with iprodione co-treated with enilconazole co-treated with Chlorpyrifos co-treated with Diazinon co-treated with Dimethoate] affects acetaldehyde metabolic process, in Bone Marrow, Mesenchymal Stem Cells, Cells, Cultured (PMID 34830855)
- [[Maneb co-treated with mancozeb co-treated with iprodione co-treated with enilconazole co-treated with Chlorpyrifos co-treated with Diazinon co-treated with Dimethoate] affects acetaldehyde metabolic process] which results in increased abundance of Acetaldehyde, in Bone Marrow, Mesenchymal Stem Cells, Cells, Cultured (PMID 34830855)
- [procymidone co-treated with iprodione co-treated with cyprodinil co-treated with fludioxonil co-treated with cyhalothrin] affects ATP metabolic process, in Colon, Epithelial Cells, Cell Line (PMID 34503147)
- [[procymidone co-treated with iprodione co-treated with cyprodinil co-treated with fludioxonil co-treated with cyhalothrin] affects ATP metabolic process] which results in increased abundance of Adenosine Triphosphate, in Colon, Epithelial Cells, Cell Line (PMID 34503147)
- [procymidone co-treated with iprodione co-treated with cyprodinil co-treated with fludioxonil co-treated with cyhalothrin co-treated with 4-hydroxy-2-nonenal] affects ATP metabolic process, in Colon, Epithelial Cells, Cell Line (PMID 34503147)
- [[procymidone co-treated with iprodione co-treated with cyprodinil co-treated with fludioxonil co-treated with cyhalothrin co-treated with 4-hydroxy-2-nonenal] affects ATP metabolic process] which affects the abundance of Adenosine Triphosphate, in Colon, Epithelial Cells, Cell Line (PMID 34503147)
- [procymidone co-treated with iprodione co-treated with cyprodinil co-treated with fludioxonil co-treated with cyhalothrin co-treated with 4-hydroxy-2-nonenal] results in decreased cell-abiotic substrate adhesion, in Colon, Epithelial Cells, Cell Line (PMID 34503147)
- [procymidone co-treated with iprodione co-treated with cyprodinil co-treated with fludioxonil co-treated with cyhalothrin] results in decreased cell-abiotic substrate adhesion, in Colon, Epithelial Cells, Cell Line (PMID 34503147)
- [procymidone co-treated with iprodione co-treated with cyprodinil co-treated with fludioxonil co-treated with cyhalothrin co-treated with 4-hydroxy-2-nonenal] results in increased cell motility, in Colon, Epithelial Cells, Cell Line (PMID 34503147)
- [procymidone co-treated with iprodione co-treated with cyprodinil co-treated with fludioxonil co-treated with cyhalothrin] results in increased cell motility, in Colon, Epithelial Cells, Cell Line (PMID 34503147)
- [Maneb co-treated with mancozeb co-treated with iprodione co-treated with enilconazole co-treated with Chlorpyrifos co-treated with Diazinon co-treated with Dimethoate] results in decreased cell population proliferation, in Bone Marrow, Mesenchymal Stem Cells, Cells, Cultured (PMID 34830855)
- [procymidone co-treated with iprodione co-treated with cyprodinil co-treated with fludioxonil co-treated with cyhalothrin co-treated with 4-hydroxy-2-nonenal] results in increased cell population proliferation, in Colon, Epithelial Cells, Cell Line (PMID 34503147)
- iprodione results in decreased cellular metabolic process, in A549 Cells (PMID 33245377)
- [procymidone co-treated with iprodione co-treated with cyprodinil co-treated with fludioxonil co-treated with cyhalothrin co-treated with 4-hydroxy-2-nonenal] results in increased cellular respiration, in Colon, Epithelial Cells, Cell Line (PMID 34503147)
- [Maneb co-treated with mancozeb co-treated with iprodione co-treated with enilconazole co-treated with Chlorpyrifos co-treated with Diazinon co-treated with Dimethoate] results in increased cellular senescence, in Bone Marrow, Mesenchymal Stem Cells, Cells, Cultured (PMID 34830855)
- [Maneb co-treated with mancozeb co-treated with iprodione co-treated with enilconazole co-treated with Chlorpyrifos co-treated with Diazinon co-treated with Dimethoate] results in increased DNA catabolic process, endonucleolytic, in Bone Marrow, Mesenchymal Stem Cells, Cells, Cultured (PMID 34830855)
- [[Maneb co-treated with mancozeb co-treated with iprodione co-treated with enilconazole co-treated with Chlorpyrifos co-treated with Diazinon co-treated with Dimethoate] results in increased DNA catabolic process, endonucleolytic] which results in increased expression of H2AX protein, in Bone Marrow, Mesenchymal Stem Cells, Cells, Cultured (PMID 34830855)
- [procymidone co-treated with iprodione co-treated with cyprodinil co-treated with fludioxonil co-treated with cyhalothrin co-treated with 4-hydroxy-2-nonenal] results in increased DNA catabolic process, endonucleolytic, in Colon, Epithelial Cells, Cell Line (PMID 34503147)
- [procymidone co-treated with iprodione co-treated with cyprodinil co-treated with fludioxonil co-treated with cyhalothrin] results in increased DNA catabolic process, endonucleolytic, in Colon, Epithelial Cells, Cell Line (PMID 34503147)
- iprodione affects glutathione metabolic process, in A549 Cells (PMID 33245377)
- [iprodione affects glutathione metabolic process] which results in decreased abundance of Glutathione, in A549 Cells (PMID 33245377)
- [procymidone co-treated with iprodione co-treated with cyprodinil co-treated with fludioxonil co-treated with cyhalothrin co-treated with 4-hydroxy-2-nonenal] results in increased homotypic cell-cell adhesion, in Colon, Epithelial Cells, Cell Line (PMID 34503147)
- [procymidone co-treated with iprodione co-treated with cyprodinil co-treated with fludioxonil co-treated with cyhalothrin] results in increased homotypic cell-cell adhesion, in Colon, Epithelial Cells, Cell Line (PMID 34503147)
- iprodione results in increased micronucleus organization, in A549 Cells (PMID 33245377)
- iprodione promotes the reaction [CGA protein results in increased oocyte maturation], in Oocytes (PMID 30266436)
- iprodione results in decreased superoxide dismutase activity, in A549 Cells (PMID 33245377)
- iprodione affects triglyceride metabolic process, in Liver, Cell Line, Tumor (PMID 32810590)
- [iprodione affects triglyceride metabolic process] which results in increased abundance of Triglycerides, in Liver, Cell Line, Tumor (PMID 32810590)
